MNXR202006: reaction in the MetaNetX namespace

Reaction: reduced [NADPH--hemoprotein reductase] + griseophenone B + O2 = oxidized [NADPH--hemoprotein reductase] + desmethyl-dehydrogriseofulvin + 2 H2O
Not balanced or not checked.

The same reaction in each source database:
- Rhea 73935: griseophenone B + reduced [NADPH--hemoprotein reductase] + O2 + H(+) = desmethyl-dehydrogriseofulvin + oxidized [NADPH--hemoprotein reductase] + 2 H2O
